# Rho GTPase-activating protein 33
KEGG ortholog K17933
Symbol: ARHGAP33, SNX26

Functional classification
KEGG Orthology (KO) > Brite Hierarchies > Protein families: genetic information processing > Membrane trafficking
KEGG Orthology (KO) > Brite Hierarchies > Protein families: signaling and cellular processes > Domain-containing proteins not elsewhere classified
Membrane trafficking > Others > Rho GTPase associated proteins > Rho GTPase-activating proteins
Domain-containing proteins not elsewhere classified > Phox homology (PX) domain-containing proteins > Sorting nexins

Genes in model organisms
Homo sapiens (human): ARHGAP33
Mus musculus (house mouse): Arhgap33
Rattus norvegicus (rat): Arhgap33

Cross-references
GO: 0005096

References
Kim Y et al. SNX26, a GTPase-activating protein for Cdc42, interacts with PSD-95 protein and is involved in activity-dependent dendritic spine formation in mature neurons. J Biol Chem 288:29453-66 (2013) doi:10.1074/jbc.M113.468801
Chiang SH et al. TCGAP, a multidomain Rho GTPase-activating protein involved in insulin-stimulated glucose transport. EMBO J 22:2679-91 (2003) doi:10.1093/emboj/cdg262
